Reaction: O2 + 2,5-Dihydroxypyridine <-> H+ + N-Formylmaleamate (SABIO-RK)

Pseudomonas putida: 2,5-dihydroxypyridine 5,6-dioxygenase (EC 1.13.11.9).
  - O2 + 2,5-Dihydroxypyridine => N-Formylmaleamate + H+; recombinant; pH 8, 25 °C; Vmax 3.833e-05 M s^-1 g^-1, Km(2,5-Dihydroxypyridine) 7e-05 M